Curated chemical-gene interactions, Comparative Toxicogenomics Database (part 1 of 110)
Organism: Homo sapiens

The compound results in decreased expression of protein:
- BCL2, BCL2L1, FOXP3, MCL1, SQSTM1, TET2 (PMID 31900833)
- TFR2, TFRC (PMID 25633564)
- BECN1 (PMID 37329965)
- CCNB1 (PMID 23274516)
- FOXO1 (PMID 25065674)
- NFE2L1 (PMID 33838154)
- SIRT1 (PMID 25943029)
- ULK1 (PMID 27629431)

The compound results in increased phosphorylation of protein:
- ATM, CHEK2, H2AX (PMID 23274516)
- AKT1, CREB1 (PMID 23466342)
- MTOR, RPS6 (PMID 31900833)
- EIF2S1 (PMID 22898769)

The compound results in decreased expression of mRNA:
- BMPR1A, HAMP, HJV (PMID 25633564)
- FOXP3, PRKAA1, TET2 (PMID 31900833)
- KLF2 (PMID 19815564)

The compound results in decreased phosphorylation of protein:
- MAPK1, MAPK3 (PMID 31900833)
- ACACA (PMID 32409581)
- FOXO1 (PMID 25065674)
- PRKAA1 (PMID 38101599)

The compound results in increased expression of protein:
- BAX, CDKN1A (PMID 23274516)
- ATG7 (PMID 31900833)

The compound results in increased cleavage of protein:
- CASP3, PARP1 (PMID 23274516)
- CASP9 (PMID 31900833)

The compound results in decreased expression of protein modified form:
- ACACA (PMID 33838154)

The compound results in increased expression of mRNA:
- BMPR1B (PMID 25633564)

The compound results in decreased secretion of protein modified form:
- HAMP (PMID 25633564)

The compound results in decreased lipidation of protein:
- MAP1LC3B (PMID 37329965)

The compound results in increased lipidation of protein:
- MAP1LC3B (PMID 31900833)

The compound results in decreased activity of protein:
- PRKAA1 (PMID 36534932)

The compound results in decreased localization of protein:
- SOX17 (PMID 24154490)

The compound affects the localization of protein:
- TP53 (PMID 23274516)

Interactions in context:
- [NOG protein co-treated with mercuric bromide co-treated with the compound co-treated with 4-(5-benzo(1,3)dioxol-5-yl-4-pyridin-2-yl-1H-imidazol-2-yl)benzamide] results in decreased expression of A1BG mRNA (PMID 27188386)
- [NOG protein co-treated with Phenylmercuric Acetate co-treated with the compound co-treated with 4-(5-benzo(1,3)dioxol-5-yl-4-pyridin-2-yl-1H-imidazol-2-yl)benzamide] results in decreased expression of A1BG mRNA (PMID 27188386)
- [NOG protein co-treated with Phenylmercuric Acetate co-treated with the compound co-treated with 4-(5-benzo(1,3)dioxol-5-yl-4-pyridin-2-yl-1H-imidazol-2-yl)benzamide] results in increased expression of A2M mRNA (PMID 27188386)
- [NOG protein co-treated with Valproic Acid co-treated with the compound co-treated with 4-(5-benzo(1,3)dioxol-5-yl-4-pyridin-2-yl-1H-imidazol-2-yl)benzamide] results in decreased expression of A2M-AS1 mRNA (PMID 27188386)
- [NOG protein co-treated with Phenylmercuric Acetate co-treated with the compound co-treated with 4-(5-benzo(1,3)dioxol-5-yl-4-pyridin-2-yl-1H-imidazol-2-yl)benzamide] results in increased expression of AAGAB mRNA (PMID 27188386)
- [NOG protein co-treated with entinostat co-treated with the compound co-treated with 4-(5-benzo(1,3)dioxol-5-yl-4-pyridin-2-yl-1H-imidazol-2-yl)benzamide] results in increased expression of AAK1 mRNA (PMID 27188386)
- [NOG protein co-treated with Phenylmercuric Acetate co-treated with the compound co-treated with 4-(5-benzo(1,3)dioxol-5-yl-4-pyridin-2-yl-1H-imidazol-2-yl)benzamide] results in increased expression of AAK1 mRNA (PMID 27188386)
- [NOG protein co-treated with trichostatin A co-treated with the compound co-treated with 4-(5-benzo(1,3)dioxol-5-yl-4-pyridin-2-yl-1H-imidazol-2-yl)benzamide] results in increased expression of AAK1 mRNA (PMID 27188386)
- [NOG protein co-treated with Valproic Acid co-treated with the compound co-treated with 4-(5-benzo(1,3)dioxol-5-yl-4-pyridin-2-yl-1H-imidazol-2-yl)benzamide] results in increased expression of AAK1 mRNA (PMID 27188386)
- [NOG protein co-treated with entinostat co-treated with the compound co-treated with 4-(5-benzo(1,3)dioxol-5-yl-4-pyridin-2-yl-1H-imidazol-2-yl)benzamide] results in increased expression of AARS1 mRNA (PMID 27188386)
- [NOG protein co-treated with Phenylmercuric Acetate co-treated with the compound co-treated with 4-(5-benzo(1,3)dioxol-5-yl-4-pyridin-2-yl-1H-imidazol-2-yl)benzamide] results in decreased expression of AASS mRNA (PMID 27188386)
- [NOG protein co-treated with entinostat co-treated with the compound co-treated with 4-(5-benzo(1,3)dioxol-5-yl-4-pyridin-2-yl-1H-imidazol-2-yl)benzamide] results in increased expression of ABAT mRNA (PMID 27188386)
- [NOG protein co-treated with Panobinostat co-treated with the compound co-treated with 4-(5-benzo(1,3)dioxol-5-yl-4-pyridin-2-yl-1H-imidazol-2-yl)benzamide] results in increased expression of ABAT mRNA (PMID 27188386)
- [NOG protein co-treated with Phenylmercuric Acetate co-treated with the compound co-treated with 4-(5-benzo(1,3)dioxol-5-yl-4-pyridin-2-yl-1H-imidazol-2-yl)benzamide] results in increased expression of ABAT mRNA (PMID 27188386)
- [NOG protein co-treated with trichostatin A co-treated with the compound co-treated with 4-(5-benzo(1,3)dioxol-5-yl-4-pyridin-2-yl-1H-imidazol-2-yl)benzamide] results in increased expression of ABAT mRNA (PMID 27188386)
- [NOG protein co-treated with Valproic Acid co-treated with the compound co-treated with 4-(5-benzo(1,3)dioxol-5-yl-4-pyridin-2-yl-1H-imidazol-2-yl)benzamide] results in increased expression of ABAT mRNA (PMID 27188386)
- [NOG protein co-treated with Vorinostat co-treated with the compound co-treated with 4-(5-benzo(1,3)dioxol-5-yl-4-pyridin-2-yl-1H-imidazol-2-yl)benzamide] results in increased expression of ABAT mRNA (PMID 27188386)
- [NOG protein co-treated with Phenylmercuric Acetate co-treated with the compound co-treated with 4-(5-benzo(1,3)dioxol-5-yl-4-pyridin-2-yl-1H-imidazol-2-yl)benzamide] results in increased expression of ABCA1 mRNA (PMID 27188386)
- [NOG protein co-treated with Phenylmercuric Acetate co-treated with the compound co-treated with 4-(5-benzo(1,3)dioxol-5-yl-4-pyridin-2-yl-1H-imidazol-2-yl)benzamide] results in increased expression of ABCA13 mRNA (PMID 27188386)
- [NOG protein co-treated with Valproic Acid co-treated with the compound co-treated with 4-(5-benzo(1,3)dioxol-5-yl-4-pyridin-2-yl-1H-imidazol-2-yl)benzamide] results in increased expression of ABCA13 mRNA (PMID 27188386)
- [NOG protein co-treated with entinostat co-treated with the compound co-treated with 4-(5-benzo(1,3)dioxol-5-yl-4-pyridin-2-yl-1H-imidazol-2-yl)benzamide] results in decreased expression of ABCA5 mRNA (PMID 27188386)
- [NOG protein co-treated with Panobinostat co-treated with the compound co-treated with 4-(5-benzo(1,3)dioxol-5-yl-4-pyridin-2-yl-1H-imidazol-2-yl)benzamide] results in decreased expression of ABCA5 mRNA (PMID 27188386)
- [NOG protein co-treated with trichostatin A co-treated with the compound co-treated with 4-(5-benzo(1,3)dioxol-5-yl-4-pyridin-2-yl-1H-imidazol-2-yl)benzamide] results in decreased expression of ABCA5 mRNA (PMID 27188386)
- [NOG protein co-treated with Valproic Acid co-treated with the compound co-treated with 4-(5-benzo(1,3)dioxol-5-yl-4-pyridin-2-yl-1H-imidazol-2-yl)benzamide] results in decreased expression of ABCA5 mRNA (PMID 27188386)
- the compound inhibits the reaction [rubimaillin results in decreased expression of ABCB1 mRNA] (PMID 23466342)
- [NOG protein co-treated with Valproic Acid co-treated with the compound co-treated with 4-(5-benzo(1,3)dioxol-5-yl-4-pyridin-2-yl-1H-imidazol-2-yl)benzamide] results in increased expression of ABCB4 mRNA (PMID 27188386)
- [NOG protein co-treated with mercuric bromide co-treated with the compound co-treated with 4-(5-benzo(1,3)dioxol-5-yl-4-pyridin-2-yl-1H-imidazol-2-yl)benzamide] results in increased expression of ABCB6 mRNA (PMID 27188386)
- [NOG protein co-treated with p-Chloromercuribenzoic Acid co-treated with the compound co-treated with 4-(5-benzo(1,3)dioxol-5-yl-4-pyridin-2-yl-1H-imidazol-2-yl)benzamide] results in increased expression of ABCB6 mRNA (PMID 27188386)
- [NOG protein co-treated with Phenylmercuric Acetate co-treated with the compound co-treated with 4-(5-benzo(1,3)dioxol-5-yl-4-pyridin-2-yl-1H-imidazol-2-yl)benzamide] results in increased expression of ABCB6 mRNA (PMID 27188386)
- [NOG protein co-treated with Valproic Acid co-treated with the compound co-treated with 4-(5-benzo(1,3)dioxol-5-yl-4-pyridin-2-yl-1H-imidazol-2-yl)benzamide] results in increased expression of ABCB6 mRNA (PMID 27188386)
- [NOG protein co-treated with mercuric bromide co-treated with the compound co-treated with 4-(5-benzo(1,3)dioxol-5-yl-4-pyridin-2-yl-1H-imidazol-2-yl)benzamide] results in decreased expression of ABCC4 mRNA (PMID 27188386)
- [NOG protein co-treated with p-Chloromercuribenzoic Acid co-treated with the compound co-treated with 4-(5-benzo(1,3)dioxol-5-yl-4-pyridin-2-yl-1H-imidazol-2-yl)benzamide] results in decreased expression of ABCC4 mRNA (PMID 27188386)
- [NOG protein co-treated with Phenylmercuric Acetate co-treated with the compound co-treated with 4-(5-benzo(1,3)dioxol-5-yl-4-pyridin-2-yl-1H-imidazol-2-yl)benzamide] results in decreased expression of ABCC4 mRNA (PMID 27188386)
- [NOG protein co-treated with Valproic Acid co-treated with the compound co-treated with 4-(5-benzo(1,3)dioxol-5-yl-4-pyridin-2-yl-1H-imidazol-2-yl)benzamide] results in increased expression of ABCC4 mRNA (PMID 27188386)
- [NOG protein co-treated with entinostat co-treated with the compound co-treated with 4-(5-benzo(1,3)dioxol-5-yl-4-pyridin-2-yl-1H-imidazol-2-yl)benzamide] results in increased expression of ABCC6P1 mRNA (PMID 27188386)
- [NOG protein co-treated with Phenylmercuric Acetate co-treated with the compound co-treated with 4-(5-benzo(1,3)dioxol-5-yl-4-pyridin-2-yl-1H-imidazol-2-yl)benzamide] results in increased expression of ABCD3 mRNA (PMID 27188386)
- [NOG protein co-treated with Valproic Acid co-treated with the compound co-treated with 4-(5-benzo(1,3)dioxol-5-yl-4-pyridin-2-yl-1H-imidazol-2-yl)benzamide] results in increased expression of ABCD3 mRNA (PMID 27188386)
- [NOG protein co-treated with mercuric bromide co-treated with the compound co-treated with 4-(5-benzo(1,3)dioxol-5-yl-4-pyridin-2-yl-1H-imidazol-2-yl)benzamide] results in increased expression of ABCG2 mRNA (PMID 27188386)
- [NOG protein co-treated with Panobinostat co-treated with the compound co-treated with 4-(5-benzo(1,3)dioxol-5-yl-4-pyridin-2-yl-1H-imidazol-2-yl)benzamide] results in increased expression of ABCG2 mRNA (PMID 27188386)
- [NOG protein co-treated with p-Chloromercuribenzoic Acid co-treated with the compound co-treated with 4-(5-benzo(1,3)dioxol-5-yl-4-pyridin-2-yl-1H-imidazol-2-yl)benzamide] results in increased expression of ABCG2 mRNA (PMID 27188386)
- [NOG protein co-treated with Phenylmercuric Acetate co-treated with the compound co-treated with 4-(5-benzo(1,3)dioxol-5-yl-4-pyridin-2-yl-1H-imidazol-2-yl)benzamide] results in increased expression of ABCG2 mRNA (PMID 27188386)
- [NOG protein co-treated with trichostatin A co-treated with the compound co-treated with 4-(5-benzo(1,3)dioxol-5-yl-4-pyridin-2-yl-1H-imidazol-2-yl)benzamide] results in increased expression of ABCG2 mRNA (PMID 27188386)
- [NOG protein co-treated with Valproic Acid co-treated with the compound co-treated with 4-(5-benzo(1,3)dioxol-5-yl-4-pyridin-2-yl-1H-imidazol-2-yl)benzamide] results in increased expression of ABCG2 mRNA (PMID 27188386)
- [NOG protein co-treated with Valproic Acid co-treated with the compound co-treated with 4-(5-benzo(1,3)dioxol-5-yl-4-pyridin-2-yl-1H-imidazol-2-yl)benzamide] results in increased expression of ABHD11 mRNA (PMID 27188386)
- [NOG protein co-treated with Phenylmercuric Acetate co-treated with the compound co-treated with 4-(5-benzo(1,3)dioxol-5-yl-4-pyridin-2-yl-1H-imidazol-2-yl)benzamide] results in increased expression of ABHD12 mRNA (PMID 27188386)
- [NOG protein co-treated with Valproic Acid co-treated with the compound co-treated with 4-(5-benzo(1,3)dioxol-5-yl-4-pyridin-2-yl-1H-imidazol-2-yl)benzamide] results in increased expression of ABHD12 mRNA (PMID 27188386)
- [NOG protein co-treated with trichostatin A co-treated with the compound co-treated with 4-(5-benzo(1,3)dioxol-5-yl-4-pyridin-2-yl-1H-imidazol-2-yl)benzamide] results in decreased expression of ABHD13 mRNA (PMID 27188386)
- [NOG protein co-treated with mercuric bromide co-treated with the compound co-treated with 4-(5-benzo(1,3)dioxol-5-yl-4-pyridin-2-yl-1H-imidazol-2-yl)benzamide] results in decreased expression of ABHD14A mRNA (PMID 27188386)
- [NOG protein co-treated with Panobinostat co-treated with the compound co-treated with 4-(5-benzo(1,3)dioxol-5-yl-4-pyridin-2-yl-1H-imidazol-2-yl)benzamide] results in decreased expression of ABHD14A mRNA (PMID 27188386)
- [NOG protein co-treated with p-Chloromercuribenzoic Acid co-treated with the compound co-treated with 4-(5-benzo(1,3)dioxol-5-yl-4-pyridin-2-yl-1H-imidazol-2-yl)benzamide] results in decreased expression of ABHD14A mRNA (PMID 27188386)
- [NOG protein co-treated with Phenylmercuric Acetate co-treated with the compound co-treated with 4-(5-benzo(1,3)dioxol-5-yl-4-pyridin-2-yl-1H-imidazol-2-yl)benzamide] results in decreased expression of ABHD14A mRNA (PMID 27188386)
- [NOG protein co-treated with Valproic Acid co-treated with the compound co-treated with 4-(5-benzo(1,3)dioxol-5-yl-4-pyridin-2-yl-1H-imidazol-2-yl)benzamide] results in decreased expression of ABHD14A mRNA (PMID 27188386)
- [NOG protein co-treated with Phenylmercuric Acetate co-treated with the compound co-treated with 4-(5-benzo(1,3)dioxol-5-yl-4-pyridin-2-yl-1H-imidazol-2-yl)benzamide] results in decreased expression of ABHD17B mRNA (PMID 27188386)
- [NOG protein co-treated with Valproic Acid co-treated with the compound co-treated with 4-(5-benzo(1,3)dioxol-5-yl-4-pyridin-2-yl-1H-imidazol-2-yl)benzamide] results in decreased expression of ABHD17B mRNA (PMID 27188386)
- [NOG protein co-treated with entinostat co-treated with the compound co-treated with 4-(5-benzo(1,3)dioxol-5-yl-4-pyridin-2-yl-1H-imidazol-2-yl)benzamide] results in increased expression of ABHD3 mRNA (PMID 27188386)
- [NOG protein co-treated with mercuric bromide co-treated with the compound co-treated with 4-(5-benzo(1,3)dioxol-5-yl-4-pyridin-2-yl-1H-imidazol-2-yl)benzamide] results in increased expression of ABHD3 mRNA (PMID 27188386)
- [NOG protein co-treated with p-Chloromercuribenzoic Acid co-treated with the compound co-treated with 4-(5-benzo(1,3)dioxol-5-yl-4-pyridin-2-yl-1H-imidazol-2-yl)benzamide] results in increased expression of ABHD3 mRNA (PMID 27188386)
- [NOG protein co-treated with Phenylmercuric Acetate co-treated with the compound co-treated with 4-(5-benzo(1,3)dioxol-5-yl-4-pyridin-2-yl-1H-imidazol-2-yl)benzamide] results in increased expression of ABHD3 mRNA (PMID 27188386)
- [NOG protein co-treated with Valproic Acid co-treated with the compound co-treated with 4-(5-benzo(1,3)dioxol-5-yl-4-pyridin-2-yl-1H-imidazol-2-yl)benzamide] results in increased expression of ABHD3 mRNA (PMID 27188386)
- [NOG protein co-treated with Valproic Acid co-treated with the compound co-treated with 4-(5-benzo(1,3)dioxol-5-yl-4-pyridin-2-yl-1H-imidazol-2-yl)benzamide] results in increased expression of ABHD5 mRNA (PMID 27188386)
- [NOG protein co-treated with Phenylmercuric Acetate co-treated with the compound co-treated with 4-(5-benzo(1,3)dioxol-5-yl-4-pyridin-2-yl-1H-imidazol-2-yl)benzamide] results in decreased expression of ABHD6 mRNA (PMID 27188386)
- [NOG protein co-treated with trichostatin A co-treated with the compound co-treated with 4-(5-benzo(1,3)dioxol-5-yl-4-pyridin-2-yl-1H-imidazol-2-yl)benzamide] results in decreased expression of ABHD6 mRNA (PMID 27188386)
- [NOG protein co-treated with Valproic Acid co-treated with the compound co-treated with 4-(5-benzo(1,3)dioxol-5-yl-4-pyridin-2-yl-1H-imidazol-2-yl)benzamide] results in decreased expression of ABHD6 mRNA (PMID 27188386)
- [NOG protein co-treated with Valproic Acid co-treated with the compound co-treated with 4-(5-benzo(1,3)dioxol-5-yl-4-pyridin-2-yl-1H-imidazol-2-yl)benzamide] results in decreased expression of ABI2 mRNA (PMID 27188386)
- [NOG protein co-treated with Phenylmercuric Acetate co-treated with the compound co-treated with 4-(5-benzo(1,3)dioxol-5-yl-4-pyridin-2-yl-1H-imidazol-2-yl)benzamide] results in decreased expression of ABL2 mRNA (PMID 27188386)
- [NOG protein co-treated with Valproic Acid co-treated with the compound co-treated with 4-(5-benzo(1,3)dioxol-5-yl-4-pyridin-2-yl-1H-imidazol-2-yl)benzamide] results in increased expression of ABLIM3 mRNA (PMID 27188386)
- [NOG protein co-treated with Phenylmercuric Acetate co-treated with the compound co-treated with 4-(5-benzo(1,3)dioxol-5-yl-4-pyridin-2-yl-1H-imidazol-2-yl)benzamide] results in decreased expression of ABRAXAS1 mRNA (PMID 27188386)
- [NOG protein co-treated with trichostatin A co-treated with the compound co-treated with 4-(5-benzo(1,3)dioxol-5-yl-4-pyridin-2-yl-1H-imidazol-2-yl)benzamide] results in decreased expression of ABRAXAS1 mRNA (PMID 27188386)
- [NOG protein co-treated with Phenylmercuric Acetate co-treated with the compound co-treated with 4-(5-benzo(1,3)dioxol-5-yl-4-pyridin-2-yl-1H-imidazol-2-yl)benzamide] results in increased expression of ABTB2 mRNA (PMID 27188386)
- [NOG protein co-treated with Thimerosal co-treated with the compound co-treated with 4-(5-benzo(1,3)dioxol-5-yl-4-pyridin-2-yl-1H-imidazol-2-yl)benzamide] results in increased expression of ABTB3 mRNA (PMID 27188386)
- [NOG protein co-treated with trichostatin A co-treated with the compound co-treated with 4-(5-benzo(1,3)dioxol-5-yl-4-pyridin-2-yl-1H-imidazol-2-yl)benzamide] results in decreased expression of ABTB3 mRNA (PMID 27188386)
- [NOG protein co-treated with Valproic Acid co-treated with the compound co-treated with 4-(5-benzo(1,3)dioxol-5-yl-4-pyridin-2-yl-1H-imidazol-2-yl)benzamide] results in increased expression of ABTB3 mRNA (PMID 27188386)
- [NOG protein co-treated with Vorinostat co-treated with the compound co-treated with 4-(5-benzo(1,3)dioxol-5-yl-4-pyridin-2-yl-1H-imidazol-2-yl)benzamide] results in decreased expression of ABTB3 mRNA (PMID 27188386)
- [NOG protein co-treated with Phenylmercuric Acetate co-treated with the compound co-treated with 4-(5-benzo(1,3)dioxol-5-yl-4-pyridin-2-yl-1H-imidazol-2-yl)benzamide] results in increased expression of ACAA1 mRNA (PMID 27188386)
- the compound inhibits the reaction [caryophyllene results in increased phosphorylation of ACACA protein] (PMID 27234712)
- the compound inhibits the reaction [nuciferine inhibits the reaction [Palmitic Acid results in increased expression of ACACA mRNA]] (PMID 35565866)
- the compound inhibits the reaction [pachymic acid results in increased phosphorylation of ACACA protein] (PMID 35524978)
- the compound inhibits the reaction [PRKAA1 protein results in increased phosphorylation of ACACA protein] (PMID 19625624)
- the compound inhibits the reaction [PRKAA2 protein results in increased phosphorylation of ACACA protein] (PMID 19625624)
- the compound inhibits the reaction [Resveratrol results in increased phosphorylation of ACACA protein] (PMID 21778691)
- the compound inhibits the reaction [S-allylcysteine results in increased phosphorylation of ACACA protein] (PMID 23465592)
- [NOG protein co-treated with Phenylmercuric Acetate co-treated with the compound co-treated with 4-(5-benzo(1,3)dioxol-5-yl-4-pyridin-2-yl-1H-imidazol-2-yl)benzamide] results in decreased expression of ACACA mRNA (PMID 27188386)
- [NOG protein co-treated with Phenylmercuric Acetate co-treated with the compound co-treated with 4-(5-benzo(1,3)dioxol-5-yl-4-pyridin-2-yl-1H-imidazol-2-yl)benzamide] results in decreased expression of ACACB mRNA (PMID 27188386)
- [NOG protein co-treated with Phenylmercuric Acetate co-treated with the compound co-treated with 4-(5-benzo(1,3)dioxol-5-yl-4-pyridin-2-yl-1H-imidazol-2-yl)benzamide] results in increased expression of ACADL mRNA (PMID 27188386)
- [NOG protein co-treated with entinostat co-treated with the compound co-treated with 4-(5-benzo(1,3)dioxol-5-yl-4-pyridin-2-yl-1H-imidazol-2-yl)benzamide] results in increased expression of ACADSB mRNA (PMID 27188386)
- [NOG protein co-treated with p-Chloromercuribenzoic Acid co-treated with the compound co-treated with 4-(5-benzo(1,3)dioxol-5-yl-4-pyridin-2-yl-1H-imidazol-2-yl)benzamide] results in decreased expression of ACADSB mRNA (PMID 27188386)
- [NOG protein co-treated with Phenylmercuric Acetate co-treated with the compound co-treated with 4-(5-benzo(1,3)dioxol-5-yl-4-pyridin-2-yl-1H-imidazol-2-yl)benzamide] results in decreased expression of ACADSB mRNA (PMID 27188386)
- [NOG protein co-treated with entinostat co-treated with the compound co-treated with 4-(5-benzo(1,3)dioxol-5-yl-4-pyridin-2-yl-1H-imidazol-2-yl)benzamide] results in increased expression of ACAP1 mRNA (PMID 27188386)
- [NOG protein co-treated with Phenylmercuric Acetate co-treated with the compound co-treated with 4-(5-benzo(1,3)dioxol-5-yl-4-pyridin-2-yl-1H-imidazol-2-yl)benzamide] results in increased expression of ACE2 mRNA (PMID 27188386)
- [NOG protein co-treated with Vorinostat co-treated with the compound co-treated with 4-(5-benzo(1,3)dioxol-5-yl-4-pyridin-2-yl-1H-imidazol-2-yl)benzamide] results in decreased expression of ACKR1 mRNA (PMID 27188386)
- [NOG protein co-treated with Panobinostat co-treated with the compound co-treated with 4-(5-benzo(1,3)dioxol-5-yl-4-pyridin-2-yl-1H-imidazol-2-yl)benzamide] results in increased expression of ACKR3 mRNA (PMID 27188386)
- [NOG protein co-treated with Phenylmercuric Acetate co-treated with the compound co-treated with 4-(5-benzo(1,3)dioxol-5-yl-4-pyridin-2-yl-1H-imidazol-2-yl)benzamide] results in increased expression of ACKR3 mRNA (PMID 27188386)
- [NOG protein co-treated with trichostatin A co-treated with the compound co-treated with 4-(5-benzo(1,3)dioxol-5-yl-4-pyridin-2-yl-1H-imidazol-2-yl)benzamide] results in increased expression of ACKR3 mRNA (PMID 27188386)
- [NOG protein co-treated with Valproic Acid co-treated with the compound co-treated with 4-(5-benzo(1,3)dioxol-5-yl-4-pyridin-2-yl-1H-imidazol-2-yl)benzamide] results in increased expression of ACKR3 mRNA (PMID 27188386)
- [NOG protein co-treated with entinostat co-treated with the compound co-treated with 4-(5-benzo(1,3)dioxol-5-yl-4-pyridin-2-yl-1H-imidazol-2-yl)benzamide] results in increased expression of ACOX1 mRNA (PMID 27188386)
- [NOG protein co-treated with Phenylmercuric Acetate co-treated with the compound co-treated with 4-(5-benzo(1,3)dioxol-5-yl-4-pyridin-2-yl-1H-imidazol-2-yl)benzamide] results in increased expression of ACOX1 mRNA (PMID 27188386)
- [NOG protein co-treated with trichostatin A co-treated with the compound co-treated with 4-(5-benzo(1,3)dioxol-5-yl-4-pyridin-2-yl-1H-imidazol-2-yl)benzamide] results in increased expression of ACOX1 mRNA (PMID 27188386)
- [NOG protein co-treated with entinostat co-treated with the compound co-treated with 4-(5-benzo(1,3)dioxol-5-yl-4-pyridin-2-yl-1H-imidazol-2-yl)benzamide] results in increased expression of ACOXL mRNA (PMID 27188386)
- [NOG protein co-treated with mercuric bromide co-treated with the compound co-treated with 4-(5-benzo(1,3)dioxol-5-yl-4-pyridin-2-yl-1H-imidazol-2-yl)benzamide] results in increased expression of ACP3 mRNA (PMID 27188386)
- [NOG protein co-treated with Panobinostat co-treated with the compound co-treated with 4-(5-benzo(1,3)dioxol-5-yl-4-pyridin-2-yl-1H-imidazol-2-yl)benzamide] results in increased expression of ACP3 mRNA (PMID 27188386)
- [NOG protein co-treated with Valproic Acid co-treated with the compound co-treated with 4-(5-benzo(1,3)dioxol-5-yl-4-pyridin-2-yl-1H-imidazol-2-yl)benzamide] results in increased expression of ACP3 mRNA (PMID 27188386)
- [NOG protein co-treated with entinostat co-treated with the compound co-treated with 4-(5-benzo(1,3)dioxol-5-yl-4-pyridin-2-yl-1H-imidazol-2-yl)benzamide] results in increased expression of ACP5 mRNA (PMID 27188386)
- [NOG protein co-treated with Valproic Acid co-treated with the compound co-treated with 4-(5-benzo(1,3)dioxol-5-yl-4-pyridin-2-yl-1H-imidazol-2-yl)benzamide] results in increased expression of ACP5 mRNA (PMID 27188386)
- [NOG protein co-treated with Valproic Acid co-treated with the compound co-treated with 4-(5-benzo(1,3)dioxol-5-yl-4-pyridin-2-yl-1H-imidazol-2-yl)benzamide] results in decreased expression of ACRBP mRNA (PMID 27188386)
- [NOG protein co-treated with Valproic Acid co-treated with the compound co-treated with 4-(5-benzo(1,3)dioxol-5-yl-4-pyridin-2-yl-1H-imidazol-2-yl)benzamide] results in increased expression of ACSF2 mRNA (PMID 27188386)
- [NOG protein co-treated with Vorinostat co-treated with the compound co-treated with 4-(5-benzo(1,3)dioxol-5-yl-4-pyridin-2-yl-1H-imidazol-2-yl)benzamide] results in increased expression of ACSF2 mRNA (PMID 27188386)
- [NOG protein co-treated with entinostat co-treated with the compound co-treated with 4-(5-benzo(1,3)dioxol-5-yl-4-pyridin-2-yl-1H-imidazol-2-yl)benzamide] results in increased expression of ACSL1 mRNA (PMID 27188386)
- [NOG protein co-treated with mercuric bromide co-treated with the compound co-treated with 4-(5-benzo(1,3)dioxol-5-yl-4-pyridin-2-yl-1H-imidazol-2-yl)benzamide] results in increased expression of ACSL1 mRNA (PMID 27188386)
- [NOG protein co-treated with Panobinostat co-treated with the compound co-treated with 4-(5-benzo(1,3)dioxol-5-yl-4-pyridin-2-yl-1H-imidazol-2-yl)benzamide] results in increased expression of ACSL1 mRNA (PMID 27188386)
- [NOG protein co-treated with Phenylmercuric Acetate co-treated with the compound co-treated with 4-(5-benzo(1,3)dioxol-5-yl-4-pyridin-2-yl-1H-imidazol-2-yl)benzamide] results in increased expression of ACSL1 mRNA (PMID 27188386)
- [NOG protein co-treated with Valproic Acid co-treated with the compound co-treated with 4-(5-benzo(1,3)dioxol-5-yl-4-pyridin-2-yl-1H-imidazol-2-yl)benzamide] results in increased expression of ACSL1 mRNA (PMID 27188386)
- [NOG protein co-treated with trichostatin A co-treated with the compound co-treated with 4-(5-benzo(1,3)dioxol-5-yl-4-pyridin-2-yl-1H-imidazol-2-yl)benzamide] results in increased expression of ACSL4 mRNA (PMID 27188386)
- [NOG protein co-treated with belinostat co-treated with the compound co-treated with 4-(5-benzo(1,3)dioxol-5-yl-4-pyridin-2-yl-1H-imidazol-2-yl)benzamide] results in increased expression of ACSM3 mRNA (PMID 27188386)
- [NOG protein co-treated with entinostat co-treated with the compound co-treated with 4-(5-benzo(1,3)dioxol-5-yl-4-pyridin-2-yl-1H-imidazol-2-yl)benzamide] results in increased expression of ACSM3 mRNA (PMID 27188386)
- [NOG protein co-treated with Phenylmercuric Acetate co-treated with the compound co-treated with 4-(5-benzo(1,3)dioxol-5-yl-4-pyridin-2-yl-1H-imidazol-2-yl)benzamide] results in decreased expression of ACSM3 mRNA (PMID 27188386)
- [NOG protein co-treated with trichostatin A co-treated with the compound co-treated with 4-(5-benzo(1,3)dioxol-5-yl-4-pyridin-2-yl-1H-imidazol-2-yl)benzamide] results in increased expression of ACSM3 mRNA (PMID 27188386)
- [NOG protein co-treated with Valproic Acid co-treated with the compound co-treated with 4-(5-benzo(1,3)dioxol-5-yl-4-pyridin-2-yl-1H-imidazol-2-yl)benzamide] results in increased expression of ACSM3 mRNA (PMID 27188386)
- [NOG protein co-treated with Vorinostat co-treated with the compound co-treated with 4-(5-benzo(1,3)dioxol-5-yl-4-pyridin-2-yl-1H-imidazol-2-yl)benzamide] results in increased expression of ACSM3 mRNA (PMID 27188386)
- [NOG protein co-treated with Valproic Acid co-treated with the compound co-treated with 4-(5-benzo(1,3)dioxol-5-yl-4-pyridin-2-yl-1H-imidazol-2-yl)benzamide] results in increased expression of ACSS1 mRNA (PMID 27188386)
- [NOG protein co-treated with entinostat co-treated with the compound co-treated with 4-(5-benzo(1,3)dioxol-5-yl-4-pyridin-2-yl-1H-imidazol-2-yl)benzamide] results in decreased expression of ACTA1 mRNA (PMID 27188386)
- [NOG protein co-treated with p-Chloromercuribenzoic Acid co-treated with the compound co-treated with 4-(5-benzo(1,3)dioxol-5-yl-4-pyridin-2-yl-1H-imidazol-2-yl)benzamide] results in increased expression of ACTA1 mRNA (PMID 27188386)
- [NOG protein co-treated with Phenylmercuric Acetate co-treated with the compound co-treated with 4-(5-benzo(1,3)dioxol-5-yl-4-pyridin-2-yl-1H-imidazol-2-yl)benzamide] results in increased expression of ACTA1 mRNA (PMID 27188386)
- [NOG protein co-treated with Vorinostat co-treated with the compound co-treated with 4-(5-benzo(1,3)dioxol-5-yl-4-pyridin-2-yl-1H-imidazol-2-yl)benzamide] results in increased expression of ACTA1 mRNA (PMID 27188386)
- the compound inhibits the reaction [[kaempferol co-treated with Luteolin] inhibits the reaction [TGFB1 protein results in increased expression of ACTA2 mRNA]] (PMID 37308028)
- [NOG protein co-treated with entinostat co-treated with the compound co-treated with 4-(5-benzo(1,3)dioxol-5-yl-4-pyridin-2-yl-1H-imidazol-2-yl)benzamide] results in decreased expression of ACTA2 mRNA (PMID 27188386)
- [NOG protein co-treated with methylmercuric chloride co-treated with the compound co-treated with 4-(5-benzo(1,3)dioxol-5-yl-4-pyridin-2-yl-1H-imidazol-2-yl)benzamide] results in increased expression of ACTA2 mRNA (PMID 27188386)
- [NOG protein co-treated with Phenylmercuric Acetate co-treated with the compound co-treated with 4-(5-benzo(1,3)dioxol-5-yl-4-pyridin-2-yl-1H-imidazol-2-yl)benzamide] results in increased expression of ACTA2 mRNA (PMID 27188386)
- [NOG protein co-treated with trichostatin A co-treated with the compound co-treated with 4-(5-benzo(1,3)dioxol-5-yl-4-pyridin-2-yl-1H-imidazol-2-yl)benzamide] results in increased expression of ACTA2 mRNA (PMID 27188386)
- [NOG protein co-treated with entinostat co-treated with the compound co-treated with 4-(5-benzo(1,3)dioxol-5-yl-4-pyridin-2-yl-1H-imidazol-2-yl)benzamide] results in decreased expression of ACTC1 mRNA (PMID 27188386)

Compound: dorsomorphin (MeSH C516138)
